MNXR109876: pyridoxamine:2-oxoglutarate aminotransferase

Reaction: 2-oxoglutarate (MNXM1368744) + pyridoxamine (MNXM548) = pyridoxal (MNXM311) + D-glutamate (MNXM331)
Mass and charge balanced.
EC numbers: 2.6.1.31 (pyridoxamine--oxaloacetate transaminase); 2.6.1.54 (pyridoxamine-phosphate transaminase)

The same reaction in each source database:
- KEGG R05839 (pyridoxamine:2-oxoglutarate aminotransferase): Pyridoxamine + 2-Oxoglutarate <=> Pyridoxal + D-Glutamate
- SABIO-RK 5430: 2-Oxoglutarate + Pyridoxamine = D-Glutamate + Pyridoxal
- ModelSEED rxn04071 (pyridoxamine:2-oxoglutarate aminotransferase; R05839): 2-Oxoglutarate + PM = D-Glutamate + Pyridoxal
